Complex: Epsin-clathrin complex
Organism: Rattus norvegicus
Source: CORUM 5.0

Subunits:
- Amph
- Ap2a2
- Ap2m1
- Epn1
- Snap91